MNXR136825: propanamide amidase

Reaction: propanoate (MNXM1094052) + NH4(+) (MNXM729302) = propane amide (MNXM12759) + H2O (WATER)
Not balanced or not checked.
Compounds:
- propanoate (MNXM1094052; chebi:17272), C3H5O2, charge -1, SMILES CCC(=O)[O-]
- NH4(+) (MNXM729302; chebi:28938), H4N, charge 1, SMILES [H][N+]([H])([H])[H]
- propane amide (MNXM12759; seedM:cpd16664)
- H2O (WATER; mnx:WATER), H2O, charge 0, SMILES [H]O[H]

The same reaction in each source database:
- ModelSEED rxn12230 (propanamide amidase; AMIDASE-RXN): H2O + propane amide = NH3 + Propionate
